Organism: Homo sapiens
EC: 2.7.11.25
General function: Involved in protein kinase activity
Specific function: Component of a protein kinase signal transduction cascade. Activates the JNK, but not ERK or p38 kinase pathways
Domains: Pkinase (PF00069)

Associated metabolites
Magnesium; Adenosine triphosphate; ADP

Gene Ontology
Function: protein serine/threonine kinase activity; protein kinase activity; atp binding; adenyl ribonucleotide binding; purine nucleoside binding; nucleoside binding; kinase activity; transferase activity, transferring phosphorus-containing groups; transferase activity; adenyl nucleotide binding; binding; catalytic activity
Process: protein amino acid phosphorylation; phosphorylation; phosphate metabolic process; phosphorus metabolic process; cellular metabolic process; metabolic process

References
PMID 15489334, PMID 16710414, PMID 18669648, PMID 18691976, PMID 19369195, PMID 16959974, PMID 17344846, PMID 17210579, PMID 9875215

Protein: Mitogen-activated protein kinase kinase kinase 6 (gene MAP3K6, UniProt O95382, HMDBP08752, locus 1p36.11); also called Apoptosis signal-regulating kinase 2